Pathway figure: Metabolomic signatures of lead exposure in the VA Normative Aging Study
Paper: Metabolomic signatures of lead exposure in the VA Normative Aging Study. Rachel S. Kelly, et al. Environ Res. ;190:110022-110022. PMC7983049, Fig. 5

Caption: Metscape-derived Pathway based network of ‘Glycine serine alanine and threonine metabolism’; ‘Histidine metabolism’; ‘Purine metabolism’; ‘Urea cycle and metabolism of arginine, proline, glutamate, asparatate and asparagine’; with blood Pb associated metabolites in dark red Metabolites are shown in hexagons; metabolites from these pathways identified as significant in the metabolite ~ blood Pb analysis in 399 men are in dark red. Reaction numbers are shown along the edges between the metabolite nodes.
